RHEA:37971: stearoyl-CoA 9-desaturase (NADPH)

Enzyme classification: EC 1.14.19.n4, stearoyl-CoA 9-desaturase (NADPH)
Equation: octadecanoyl-CoA + NADPH + O2 + H(+) = (9Z)-octadecenoyl-CoA + NADP(+) + 2 H2O
Participants:
- octadecanoyl-CoA [stearoyl-CoA(4−)]: CHEBI:57394; formula C39H66N7O17P3S, charge -4; SMILES CCCCCCCCCCCCCCCCCC(=O)SCCNC(=O)CCNC(=O)[C@H](O)C(C)(C)COP(=O)([O-])OP(=O)([O-])OC[C@H]1O[C@@H](n2cnc3c(N)ncnc32)[C@H](O)[C@@H]1OP(=O)([O-])[O-]
- NADPH [NADPH(4−)]: CHEBI:57783; formula C21H26N7O17P3, charge -4; SMILES NC(=O)C1=CN([C@@H]2O[C@H](COP(=O)([O-])OP(=O)([O-])OC[C@H]3O[C@@H](n4cnc5c(N)ncnc54)[C@H](OP(=O)([O-])[O-])[C@@H]3O)[C@@H](O)[C@H]2O)C=CC1
- O2 [dioxygen]: CHEBI:15379; formula O2, charge 0; SMILES O=O
- H(+) [hydron]: CHEBI:15378; formula H, charge 1; SMILES [H+]
- (9Z)-octadecenoyl-CoA [oleoyl-CoA(4−)]: CHEBI:57387; formula C39H64N7O17P3S, charge -4; SMILES CCCCCCCC/C=C\CCCCCCCC(=O)SCCNC(=O)CCNC(=O)[C@H](O)C(C)(C)COP(=O)([O-])OP(=O)([O-])OC[C@H]1O[C@@H](n2cnc3c(N)ncnc32)[C@H](O)[C@@H]1OP(=O)([O-])[O-]
- NADP(+) [NADP(3−)]: CHEBI:58349; formula C21H25N7O17P3, charge -3; SMILES NC(=O)c1ccc[n+]([C@@H]2O[C@H](COP(=O)([O-])OP(=O)([O-])OC[C@H]3O[C@@H](n4cnc5c(N)ncnc54)[C@H](OP(=O)([O-])[O-])[C@@H]3O)[C@@H](O)[C@H]2O)c1
- 2 x H2O [water]: CHEBI:15377; formula H2O, charge 0; SMILES O
Reaction SMILES (left to right): CCCCCCCCCCCCCCCCCC(=O)SCCNC(=O)CCNC(=O)[C@H](O)C(C)(C)COP(=O)([O-])OP(=O)([O-])OC[C@H]1O[C@@H](N2C=NC3=C2N=CN=C3N)[C@H](O)[C@@H]1OP(=O)([O-])[O-].NC(=O)C1=CN([C@@H]2O[C@H](COP(=O)([O-])OP(=O)([O-])OC[C@H]3O[C@@H](N4C=NC5=C4N=CN=C5N)[C@H](OP(=O)([O-])[O-])[C@@H]3O)[C@@H](O)[C@H]2O)C=CC1.O=O.[H+]>>CCCCCCCC/C=C\CCCCCCCC(=O)SCCNC(=O)CCNC(=O)[C@H](O)C(C)(C)COP(=O)([O-])OP(=O)([O-])OC[C@H]1O[C@@H](N2C=NC3=C2N=CN=C3N)[C@H](O)[C@@H]1OP(=O)([O-])[O-].NC(=O)C1=CC=C[N+]([C@@H]2O[C@H](COP(=O)([O-])OP(=O)([O-])OC[C@H]3O[C@@H](N4C=NC5=C4N=CN=C5N)[C@H](OP(=O)([O-])[O-])[C@@H]3O)[C@@H](O)[C@H]2O)=C1.[H]O[H].[H]O[H]
Status: approved, chemically balanced.

Enzymes curated in Swiss-Prot (2 proteins, 2 organisms):
- Mycobacterium tuberculosis (strain ATCC 25618 / H37Rv): desA3, NADPH-dependent stearoyl-CoA 9-desaturase (P9WNZ3; experimental; PMID:17087501)
- Mycobacterium tuberculosis (strain CDC 1551 / Oshkosh): desA3, NADPH-dependent stearoyl-CoA 9-desaturase (P9WNZ2; by similarity)

Literature: PMID:14167617, PMID:17087501
